Acetyl-CoA biosynthesis in Bacillus cereus (strain ZK / E33L)

Class: Metabolic intermediate biosynthesis

Sub-pathway: acetyl-CoA from acetate
Step 1 of 2: Acetate kinase, gene ackA (BCE33L4381), UniProt Q633F8, EC 2.7.2.1
  acetate + ATP = acetyl phosphate + ADP [RHEA:11352]
  Cofactors: Mg(2+), Mn(2+)
  Location: Cytoplasm
  Function: Catalyzes the formation of acetyl phosphate from acetate and ATP. Can also catalyze the reverse reaction.
  Evidence for the pathway: by sequence model
